SGK2: innate immunity interactions
Curated in InnateDB. Organism: Homo sapiens.

- HNF1A interacts with SGK2 (physical association; SGK2 dna). chromatin immunoprecipitation assays, hepatocyte, liver, PMID 14988562